Doxorubicin (part 8 of 15)
Rattus norvegicus, Comparative Toxicogenomics Database, MeSH D004317

- galangin inhibits the reaction [Doxorubicin results in increased expression of TLR4 protein] (PMID 35843304)
- Nicorandil inhibits the reaction [Doxorubicin results in increased expression of TLR4 protein] (PMID 31376360)
- Fungal Polysaccharides inhibits the reaction [Doxorubicin results in increased expression of TLR6 mRNA] (PMID 27181935)
- Fungal Polysaccharides inhibits the reaction [Doxorubicin results in increased expression of TLR7 mRNA] (PMID 27181935)
- Acetylcysteine promotes the reaction [Doxorubicin results in increased expression of TNF mRNA] (PMID 11124598)
- alamandine inhibits the reaction [Doxorubicin results in increased expression of TNF protein] (PMID 33882726)
- allyl isothiocyanate inhibits the reaction [Doxorubicin results in increased expression of TNF protein] (PMID 34635025)
- Amiloride inhibits the reaction [Doxorubicin results in increased expression of TNF protein] (PMID 34656704)
- anethole inhibits the reaction [Doxorubicin results in increased expression of TNF protein] (PMID 39029857)
- Betaine inhibits the reaction [Doxorubicin results in increased expression of TNF mRNA] (PMID 37840533, 38651543)
- Carvedilol inhibits the reaction [Doxorubicin results in increased expression of TNF protein] (PMID 26036690)
- caryophyllene inhibits the reaction [Doxorubicin results in increased expression of TNF protein] (PMID 30836069)
- celastrol inhibits the reaction [Doxorubicin results in increased expression of TNF protein] (PMID 30588110)
- certoparin inhibits the reaction [Doxorubicin results in increased expression of TNF protein] (PMID 16242830)
- Cholecalciferol inhibits the reaction [Doxorubicin results in increased expression of TNF protein] (PMID 32812453)
- corilagin inhibits the reaction [Doxorubicin results in increased expression of TNF protein] (PMID 34369273, 34605098)
- crocin inhibits the reaction [Doxorubicin results in increased expression of TNF protein] (PMID 26807765)
- Curcumin inhibits the reaction [Doxorubicin results in increased expression of TNF protein] (PMID 29315967)
- Dalteparin affects the reaction [Doxorubicin affects the expression of TNF protein] (PMID 11244311)
- dapagliflozin inhibits the reaction [Doxorubicin results in increased expression of TNF protein] (PMID 38997059)
- dioscin inhibits the reaction [Doxorubicin results in increased expression of TNF mRNA] (PMID 28082111)
- Ellagic Acid inhibits the reaction [Doxorubicin results in increased expression of TNF protein] (PMID 28815802)
- Exenatide inhibits the reaction [Doxorubicin results in increased expression of TNF mRNA] (PMID 30885636)
- Exenatide inhibits the reaction [Doxorubicin results in increased secretion of TNF protein] (PMID 30885636)
- Febuxostat inhibits the reaction [Doxorubicin results in increased expression of TNF protein] (PMID 26036690)
- Fenofibrate inhibits the reaction [Doxorubicin results in increased expression of TNF protein] (PMID 36988379)
- Fenofibrate promotes the reaction [Pioglitazone inhibits the reaction [Doxorubicin results in increased expression of TNF protein]] (PMID 36988379)
- galangin inhibits the reaction [Doxorubicin results in increased expression of TNF protein] (PMID 35843304)
- geraniol inhibits the reaction [Doxorubicin results in increased expression of TNF protein] (PMID 34343525)
- iodopravadoline inhibits the reaction [caryophyllene inhibits the reaction [Doxorubicin results in increased expression of TNF protein]] (PMID 30836069)
- Luteolin inhibits the reaction [Doxorubicin results in increased expression of TNF protein] (PMID 33827303)
- Metformin inhibits the reaction [Doxorubicin results in increased expression of TNF protein] (PMID 26818447)
- morin inhibits the reaction [Doxorubicin results in increased expression of TNF protein] (PMID 31100273)
- Nicorandil inhibits the reaction [Doxorubicin results in increased expression of TNF protein] (PMID 31376360)
- paricalcitol inhibits the reaction [Doxorubicin results in increased expression of TNF protein] (PMID 32812453)
- pimagedine inhibits the reaction [Doxorubicin results in increased expression of TNF protein] (PMID 22287321)
- Pioglitazone inhibits the reaction [Doxorubicin results in increased expression of TNF protein] (PMID 36988379)
- Pioglitazone promotes the reaction [Fenofibrate inhibits the reaction [Doxorubicin results in increased expression of TNF protein]] (PMID 36988379)
- Proanthocyanidins inhibits the reaction [Doxorubicin results in increased expression of TNF protein] (PMID 33484087)
- Propolis inhibits the reaction [Doxorubicin results in increased expression of TNF protein] (PMID 24593989)
- puag-haad inhibits the reaction [Doxorubicin results in increased expression of TNF protein] (PMID 38997059)
- Quercetin inhibits the reaction [Doxorubicin results in increased expression of TNF mRNA] (PMID 25411067)
- Quercetin inhibits the reaction [Doxorubicin results in increased expression of TNF protein] (PMID 29474904)
- Resveratrol inhibits the reaction [Doxorubicin results in increased expression of TNF] (PMID 24939721)
- Rosmarinic Acid inhibits the reaction [Doxorubicin results in increased expression of TNF protein] (PMID 28815802)
- Sitagliptin Phosphate inhibits the reaction [Doxorubicin results in increased expression of TNF protein] (PMID 26818447)
- tannic acid inhibits the reaction [Doxorubicin results in increased expression of TNF mRNA] (PMID 35987278)
- thymoquinone inhibits the reaction [Doxorubicin results in increased expression of TNF protein] (PMID 25268985, 34392583)
- TNF protein results in increased susceptibility to Doxorubicin (PMID 15930896)
- Trimetazidine inhibits the reaction [Doxorubicin results in increased expression of TNF protein] (PMID 33704910)
- vinpocetine inhibits the reaction [Doxorubicin results in increased expression of TNF protein] (PMID 36270296)
- Vitamin E inhibits the reaction [Doxorubicin results in increased expression of TNF protein] (PMID 38997059)
- Curcumin inhibits the reaction [Doxorubicin results in increased expression of TNFRSF12A mRNA] (PMID 34047412)
- chloroquine diphosphate promotes the reaction [Doxorubicin inhibits the reaction [Thioacetamide results in decreased expression of TNFSF10 mRNA]] (PMID 29133031)
- Doxorubicin inhibits the reaction [Thioacetamide results in decreased expression of TNFSF10 mRNA] (PMID 29133031)
- Doxorubicin promotes the reaction [chloroquine diphosphate inhibits the reaction [Thioacetamide results in decreased expression of TNFSF10 mRNA]] (PMID 29133031)
- Curcumin inhibits the reaction [Doxorubicin results in increased expression of TNFSF12 protein] (PMID 34047412)
- [Doxorubicin co-treated with Fungal Polysaccharides] results in decreased expression of TNFSF14 mRNA (PMID 27181935)
- Proanthocyanidins inhibits the reaction [Doxorubicin results in increased expression of TNNI1 protein] (PMID 33484087)
- 4-(5-(4-chlorophenyl)-3-(trifluoromethyl)-1H-pyrazol-1-yl)benzenesulfonamide inhibits the reaction [Doxorubicin results in increased activity of TNNI3 protein] (PMID 11518732)
- alamandine inhibits the reaction [Doxorubicin results in increased expression of TNNI3 protein] (PMID 33882726)
- allyl isothiocyanate inhibits the reaction [Doxorubicin results in increased expression of TNNI3 protein] (PMID 34635025)
- benzyloxycarbonylleucyl-leucyl-leucine aldehyde inhibits the reaction [Doxorubicin results in decreased expression of TNNI3 protein] (PMID 19801490)
- celastrol inhibits the reaction [Doxorubicin results in increased secretion of TNNI3 protein] (PMID 30588110)
- corilagin inhibits the reaction [Doxorubicin results in increased expression of TNNI3 protein] (PMID 34369273)
- Curcumin inhibits the reaction [Doxorubicin results in increased expression of TNNI3 protein] (PMID 29315967)
- Doxorubicin results in increased ubiquitination of and results in increased degradation of TNNI3 protein (PMID 19801490)
- plumbagin inhibits the reaction [Doxorubicin results in increased expression of TNNI3 protein] (PMID 32691977)
- sacubitril and valsartan sodium hydrate drug combination inhibits the reaction [Doxorubicin results in increased expression of TNNI3 protein] (PMID 35152301)
- vinpocetine inhibits the reaction [Doxorubicin results in increased expression of TNNI3 protein] (PMID 36270296)
- celastrol inhibits the reaction [Doxorubicin results in increased secretion of TNNT2 protein] (PMID 30588110)
- crocin inhibits the reaction [Doxorubicin results in increased expression of TNNT2 protein] (PMID 26807765)
- Doxorubicin affects the localization of and results in increased expression of TNNT2 protein (PMID 9443390)
- [Doxorubicin co-treated with Fungal Polysaccharides] results in decreased expression of TOLLIP mRNA (PMID 27181935)
- tannic acid inhibits the reaction [Doxorubicin results in increased expression of TOP2B mRNA] (PMID 35987278)
- Fungal Polysaccharides inhibits the reaction [Doxorubicin results in decreased expression of TOPBP1 mRNA] (PMID 27181935)
- 1,2-Dihydroxybenzene-3,5-Disulfonic Acid Disodium Salt promotes the reaction [Doxorubicin inhibits the reaction [9,10-Dimethyl-1,2-benzanthracene results in decreased expression of TP53 protein]] (PMID 39214269)
- 2-(2-amino-3-methoxyphenyl)-4H-1-benzopyran-4-one inhibits the reaction [Doxorubicin results in increased phosphorylation of TP53 protein] (PMID 18775851)
- 4-(((4-carboxybutyl) (2- (5-fluoro-2-((4'-(trifluoromethyl) biphenyl-4-yl)methoxy)phenyl)ethyl) amino)methyl)benzoic acid inhibits the reaction [Doxorubicin results in increased phosphorylation of TP53 protein] (PMID 32652078)
- 7-monohydroxyethylrutoside inhibits the reaction [Doxorubicin results in increased expression of TP53 protein] (PMID 17285121)
- Betaine inhibits the reaction [Doxorubicin results in increased phosphorylation of TP53 protein] (PMID 38651543)
- caryophyllene inhibits the reaction [Doxorubicin results in increased expression of TP53 protein] (PMID 30836069)
- Curcumin inhibits the reaction [Doxorubicin results in increased expression of TP53 protein] (PMID 34047412)
- Doxorubicin inhibits the reaction [9,10-Dimethyl-1,2-benzanthracene results in decreased expression of TP53 protein] (PMID 39214269)
- Doxorubicin promotes the reaction [1,2-Dihydroxybenzene-3,5-Disulfonic Acid Disodium Salt inhibits the reaction [9,10-Dimethyl-1,2-benzanthracene results in decreased expression of TP53 protein]] (PMID 39214269)
- Doxorubicin results in increased expression of and results in increased localization of TP53 protein modified form (PMID 18775851)
- Doxorubicin results in increased expression of and results in increased phosphorylation of and results in increased stability of and results in increased activity of TP53 protein (PMID 16687611)
- Doxorubicin results in increased phosphorylation of and results in increased localization of TP53 protein (PMID 18775851)
- Exenatide inhibits the reaction [Doxorubicin results in increased expression of TP53 protein] (PMID 30885636)
- Ginkgo biloba extract inhibits the reaction [Doxorubicin results in increased expression of TP53 mRNA] (PMID 18632596)
- [Glucose deficiency co-treated with Galactose co-treated with Pyruvic Acid] inhibits the reaction [Doxorubicin results in increased expression of TP53 protein] (PMID 25997894)
- iodopravadoline inhibits the reaction [caryophyllene inhibits the reaction [Doxorubicin results in increased expression of TP53 protein]] (PMID 30836069)
- kaempferol inhibits the reaction [Doxorubicin results in increased expression of TP53 mRNA] (PMID 22155320)
- pifithrin inhibits the reaction [Doxorubicin results in increased expression of and results in increased localization of TP53 protein modified form] (PMID 18775851)
- pifithrin inhibits the reaction [Doxorubicin results in increased expression of and results in increased phosphorylation of and results in increased activity of TP53 protein] (PMID 16687611)
- pifithrin inhibits the reaction [Doxorubicin results in increased phosphorylation of and results in increased localization of TP53 protein] (PMID 18775851)
- Propofol inhibits the reaction [Doxorubicin results in increased expression of TP53 protein] (PMID 22015447)
- Quercetin inhibits the reaction [Doxorubicin results in increased expression of TP53 protein] (PMID 24902966)
- U 0126 inhibits the reaction [Doxorubicin results in increased expression of and results in increased localization of TP53 protein modified form] (PMID 18775851)
- U 0126 inhibits the reaction [Doxorubicin results in increased phosphorylation of and results in increased localization of TP53 protein] (PMID 18775851)
- Valsartan inhibits the reaction [Doxorubicin results in increased expression of TP53 protein] (PMID 34273911)
- 5-amino-7-(cyclohexylamino)-1-ethyl-6-fluoro-4-oxo-1,4-dihydroquinoline-3-carboxylic acid inhibits the reaction [Doxorubicin results in increased expression of TRIM63 protein] (PMID 32075913)
- empagliflozin inhibits the reaction [Doxorubicin results in increased expression of TRIM63 protein] (PMID 39426736)
- salvianolic acid B inhibits the reaction [Doxorubicin results in increased expression of TRPC3 protein] (PMID 28495616)
- salvianolic acid B inhibits the reaction [Doxorubicin results in increased expression of TRPC6 protein] (PMID 28495616)
- TSC22D3 protein affects the reaction [Corticosterone results in decreased susceptibility to Doxorubicin] (PMID 24480152)
- acetylleucyl-leucyl-norleucinal inhibits the reaction [Doxorubicin results in increased degradation of TTN protein] (PMID 22532871)
- [Taurine binds to Zinc] inhibits the reaction [Doxorubicin results in decreased expression of UGT1A1 mRNA] (PMID 26335259)
- [Taurine binds to Zinc] inhibits the reaction [Doxorubicin results in decreased expression of UGT2B1 mRNA] (PMID 26335259)
- [4-(((4-carboxybutyl) (2- (5-fluoro-2-((4'-(trifluoromethyl) biphenyl-4-yl)methoxy)phenyl)ethyl) amino)methyl)benzoic acid co-treated with Doxorubicin] results in increased phosphorylation of VASP protein (PMID 32652078)
- Doxorubicin inhibits the reaction [phenylhydrazine results in increased expression of VEGFA mRNA] (PMID 22908232)
- Lisinopril inhibits the reaction [Doxorubicin results in decreased expression of VEGFA protein] (PMID 19293598)
- Prednisone affects the reaction [Doxorubicin results in decreased expression of VEGFA protein] (PMID 19293598)
- Trimetazidine inhibits the reaction [Doxorubicin results in increased expression of VEGFA protein] (PMID 33704910)
- vinpocetine inhibits the reaction [Doxorubicin results in increased expression of VEGFA protein] (PMID 36270296)
- Quercetin inhibits the reaction [Doxorubicin results in increased expression of VIM protein] (PMID 29474904)
- Sodium Bicarbonate inhibits the reaction [Doxorubicin results in increased expression of VIM protein] (PMID 10430982)
- erdosteine inhibits the reaction [Doxorubicin results in increased activity of XDH protein] (PMID 12965118)
- Luteolin inhibits the reaction [Doxorubicin results in increased activity of XDH protein] (PMID 33827303)
- Fungal Polysaccharides inhibits the reaction [Doxorubicin results in decreased expression of XRCC6 mRNA] (PMID 27181935)
- Melatonin inhibits the reaction [Doxorubicin results in increased phosphorylation of YAP1 protein] (PMID 35093381)
- Verteporfin inhibits the reaction [Melatonin inhibits the reaction [Doxorubicin results in increased phosphorylation of YAP1 protein]] (PMID 35093381)
- YAP1 protein results in decreased susceptibility to Doxorubicin (PMID 32434049)
- Quercetin promotes the reaction [Doxorubicin results in increased expression of YWHAG protein] (PMID 30636491)

Effects on cell and tissue processes:
- Doxorubicin affects 4-hydroxyproline metabolic process, in Heart Ventricles (PMID 24939721)
- Resveratrol inhibits the reaction [Doxorubicin affects 4-hydroxyproline metabolic process], in Heart Ventricles (PMID 24939721)
- BCL2L1 protein inhibits the reaction [Corticosterone inhibits the reaction [Doxorubicin affects activation of cysteine-type endopeptidase activity involved in apoptotic process]], in Myocytes, Cardiac, Cell Line (PMID 24480152)
- Corticosterone inhibits the reaction [Doxorubicin affects activation of cysteine-type endopeptidase activity involved in apoptotic process], in Myocytes, Cardiac, Cell Line (PMID 24480152)
- Doxorubicin affects activation of cysteine-type endopeptidase activity involved in apoptotic process, in Myocytes, Cardiac, Cell Line (PMID 24480152)
- TSC22D3 protein affects the reaction [Corticosterone inhibits the reaction [Doxorubicin affects activation of cysteine-type endopeptidase activity involved in apoptotic process]], in Myocytes, Cardiac, Cell Line (PMID 24480152)
- TSC22D3 protein inhibits the reaction [Doxorubicin affects activation of cysteine-type endopeptidase activity involved in apoptotic process], in Myocytes, Cardiac, Cell Line (PMID 24480152)
- diallyl trisulfide inhibits the reaction [Doxorubicin results in decreased activation of protein kinase B activity], in Myoblasts, Cardiac, Cell Line (PMID 29087013)
- Doxorubicin results in decreased activation of protein kinase B activity, in Myoblasts, Cardiac, Cell Line (PMID 26318906, 29087013)
- Doxorubicin results in decreased activation of protein kinase B activity, in Heart (PMID 29087013)
- Doxorubicin results in decreased ADP biosynthetic process, in Heart (PMID 26721193)
- Doxorubicin affects adult locomotory behavior (PMID 26678157)
- Doxorubicin results in decreased alkaline phosphatase activity, in Serum (PMID 32810592)
- Doxorubicin results in increased alkaline phosphatase activity, in Serum (PMID 33827303)
- Luteolin inhibits the reaction [Doxorubicin results in increased alkaline phosphatase activity], in Serum (PMID 33827303)
- Quercetin inhibits the reaction [Doxorubicin results in decreased alkaline phosphatase activity], in Serum (PMID 32810592)
- Vitamin E inhibits the reaction [Doxorubicin results in decreased alkaline phosphatase activity], in Serum (PMID 32810592)
- [Quercetin results in increased antioxidant activity] inhibits the reaction [Doxorubicin results in increased response to oxidative stress], in Myocytes, Cardiac (PMID 30636491)
- allyl isothiocyanate inhibits the reaction [Doxorubicin results in increased apoptotic chromosome condensation], in Myocytes, Cardiac (PMID 34635025)
- Betaine inhibits the reaction [Doxorubicin results in increased apoptotic chromosome condensation], in Heart (PMID 38651543)
- Catechin inhibits the reaction [Doxorubicin results in increased apoptotic chromosome condensation], in Heart (PMID 34427160)
- citronellal inhibits the reaction [Doxorubicin results in increased apoptotic chromosome condensation], in Myocardium (PMID 34813134)
- dioscin inhibits the reaction [Doxorubicin results in increased apoptotic chromosome condensation], in Kidney, Epithelial Cells, Cell Line (PMID 28082111)
- Doxorubicin results in increased apoptotic chromosome condensation, in Kidney, Epithelial Cells, Cell Line (PMID 28082111)
- Doxorubicin results in increased apoptotic chromosome condensation, in Hippocampus, Cell Nucleus (PMID 34392583)
- Doxorubicin results in increased apoptotic chromosome condensation, in Myocardium (PMID 34813134)
- Doxorubicin results in increased apoptotic chromosome condensation, in Myocytes, Cardiac (PMID 34635025, 38997059)
- Doxorubicin results in increased apoptotic chromosome condensation, in Heart (PMID 34427160, 38651543)
- Doxorubicin results in increased apoptotic chromosome condensation, in Dentate Gyrus (PMID 39426736)
- Doxorubicin results in increased apoptotic chromosome condensation, in Cerebral Cortex (PMID 39426736)
- NR1H4 protein affects the reaction [dioscin inhibits the reaction [Doxorubicin results in increased apoptotic chromosome condensation]], in Kidney, Epithelial Cells, Cell Line (PMID 28082111)
- thymoquinone inhibits the reaction [Doxorubicin results in increased apoptotic chromosome condensation], in Hippocampus, Cell Nucleus (PMID 34392583)
- 5-amino-7-(cyclohexylamino)-1-ethyl-6-fluoro-4-oxo-1,4-dihydroquinoline-3-carboxylic acid inhibits the reaction [Doxorubicin results in increased apoptotic DNA fragmentation], in Myocytes, Cardiac, Cells, Cultured (PMID 32075913)
- Carvedilol inhibits the reaction [Doxorubicin results in increased apoptotic DNA fragmentation], in Myocytes, Cardiac, Cell Line (PMID 15380674)
- Doxorubicin results in increased apoptotic DNA fragmentation, in Myocytes, Cardiac, Cell Line (PMID 15380674)
- Doxorubicin results in increased apoptotic DNA fragmentation (PMID 16044032)
- Doxorubicin results in increased apoptotic DNA fragmentation, in Myocytes, Cardiac, Cells, Cultured (PMID 32075913)
- FOXO1 protein affects the reaction [Doxorubicin results in increased apoptotic DNA fragmentation], in Myocytes, Cardiac, Cells, Cultured (PMID 32075913)
- Melatonin inhibits the reaction [Doxorubicin results in increased apoptotic DNA fragmentation] (PMID 16044032)
- 2-(4-morpholinyl)-8-phenyl-4H-1-benzopyran-4-one inhibits the reaction [Erythropoietin inhibits the reaction [Doxorubicin results in increased apoptotic process]], in Heart Ventricles, Muscle Cells (PMID 17250809)
- 3,8-dihydroxy-6H-dibenzo(b,d)pyran-6-one inhibits the reaction [Doxorubicin results in increased apoptotic process], in Myoblasts, Cardiac, Cell Line, Transformed (PMID 39725191)
- 3-aminobenzamide inhibits the reaction [Doxorubicin results in increased apoptotic process], in Myocytes, Cardiac, Cells, Cultured (PMID 30377735)
- 3-methyladenine inhibits the reaction [3,8-dihydroxy-6H-dibenzo(b,d)pyran-6-one inhibits the reaction [Doxorubicin results in increased apoptotic process]], in Myoblasts, Cardiac, Cell Line, Transformed (PMID 39725191)
- Acetylcysteine inhibits the reaction [Doxorubicin results in increased apoptotic process], in Myocytes, Cardiac, Cells, Cultured (PMID 12628736)
- alamandine inhibits the reaction [Doxorubicin results in increased apoptotic process], in Heart (PMID 33882726)
- Amlodipine inhibits the reaction [Doxorubicin results in increased apoptotic process], in Myocytes, Cardiac, Cells, Cultured (PMID 12628736)
- BACH1 protein affects the reaction [Doxorubicin results in increased apoptotic process], in Myocytes, Cardiac, Cell Line, Transformed (PMID 38573338)
- BCL2 protein inhibits the reaction [qiangxin inhibits the reaction [Doxorubicin results in increased apoptotic process]], in Myocytes, Cardiac, Cell Line, Transformed (PMID 36805482)
- benazepril inhibits the reaction [Doxorubicin results in increased apoptotic process], in Kidney (PMID 15315341)
- benazepril promotes the reaction [Valsartan inhibits the reaction [Doxorubicin results in increased apoptotic process]], in Kidney (PMID 15315341)
- Carvedilol inhibits the reaction [Doxorubicin results in increased apoptotic process], in Myocytes, Cardiac, Cell Line (PMID 15380674)
- CAT inhibits the reaction [Doxorubicin results in increased apoptotic process], in Myocytes, Cardiac, Cells, Cultured (PMID 12628736)
- cerivastatin inhibits the reaction [Doxorubicin results in increased apoptotic process], in Myocytes, Cardiac, Cells, Cultured (PMID 12878482)
- Chitosan analog inhibits the reaction [Doxorubicin results in increased apoptotic process], in Myocytes, Cardiac, Cell Line (PMID 30928397)
- coenzyme Q10 inhibits the reaction [Doxorubicin results in increased apoptotic process], in Myocytes, Cardiac (PMID 27087047)
- crocin inhibits the reaction [Doxorubicin results in increased apoptotic process], in Myocardium (PMID 26807765)
- dehydroandrographolide inhibits the reaction [Doxorubicin results in increased apoptotic process], in Myocytes, Cardiac, Cell Line (PMID 38964637)
- Doxorubicin affects apoptotic process, in Myocytes, Cardiac (PMID 20666448)
- [Doxorubicin co-treated with RTKI cpd] results in increased apoptotic process, in Cell Line, Tumor, Liver (PMID 18371937)
- Doxorubicin results in increased apoptotic process, in Myocytes, Cardiac, Cells, Cultured (PMID 12628736, 12878482, 27565713)
- Doxorubicin results in increased apoptotic process, in Myocytes, Cardiac (PMID 12920203, 27087047, 28495616)
- Doxorubicin results in increased apoptotic process, in Kidney (PMID 15315341, 17582587, 31830546)
- Doxorubicin results in increased apoptotic process, in Myocytes, Cardiac, Cell Line (PMID 15380674, 19655762, 30928397)
- Doxorubicin results in increased apoptotic process, in Heart Ventricles, Muscle Cells (PMID 17250809)
- Doxorubicin results in increased apoptotic process, in Testis (PMID 24593989, 32394736)
- Doxorubicin results in increased apoptotic process, in Myocardium (PMID 26807765, 34358621)
- Doxorubicin results in increased apoptotic process, in Heart Ventricles, Myocytes, Cardiac, Cells, Cultured (PMID 27666003)
- Doxorubicin results in increased apoptotic process, in Liver (PMID 17582587)
- Doxorubicin results in increased apoptotic process, in Heart, Myoblasts, Cell Line (PMID 29913208, 31570982)
- Doxorubicin results in increased apoptotic process, in Embryo, Mammalian, Heart, Cell Line (PMID 30885636)
- Doxorubicin results in increased apoptotic process, in Heart (PMID 31570982, 31830546, 33882726)
- Doxorubicin results in increased apoptotic process, in Myoblasts, Cardiac, Cell Line (PMID 32434049)
- Doxorubicin results in increased apoptotic process, in Embryo, Mammalian, Heart Ventricles, Cell Line (PMID 34358621)
- Doxorubicin results in increased apoptotic process, in Myocardium, Myocytes, Cardiac, Cell Line (PMID 35134463)
- Doxorubicin results in increased apoptotic process, in Myocytes, Cardiac, Cell Line, Transformed (PMID 36805482, 38573338)
- Doxorubicin results in increased apoptotic process, in Myoblasts, Cardiac, Cell Line, Transformed (PMID 39725191)
- [Doxorubicin results in increased cleavage of CASP3 protein] which results in increased apoptotic process, in Heart Ventricles, Myocytes, Cardiac, Cells, Cultured (PMID 27666003)
- Drugs, Chinese Herbal inhibits the reaction [Doxorubicin results in increased apoptotic process], in Liver (PMID 17582587)
- Drugs, Chinese Herbal inhibits the reaction [Doxorubicin results in increased apoptotic process], in Kidney (PMID 17582587)
- Erythropoietin inhibits the reaction [Doxorubicin results in increased apoptotic process], in Heart Ventricles, Muscle Cells (PMID 17250809)
- Exenatide inhibits the reaction [Doxorubicin results in increased apoptotic process], in Embryo, Mammalian, Heart, Cell Line (PMID 30885636)
- Glutathione inhibits the reaction [Doxorubicin results in increased apoptotic process], in Myocytes, Cardiac, Cells, Cultured (PMID 12628736)
- KLF5 protein affects the reaction [qiangxin inhibits the reaction [Doxorubicin results in increased apoptotic process]], in Myocytes, Cardiac, Cell Line, Transformed (PMID 36805482)
- [Lithium Chloride results in decreased activity of GSK3B protein] inhibits the reaction [Doxorubicin results in increased apoptotic process], in Heart Ventricles, Muscle Cells (PMID 17250809)
- Micafungin inhibits the reaction [Doxorubicin results in increased apoptotic process], in Myocytes, Cardiac, Cell Line (PMID 39089415)
- MIRLET7F-2 mRNA affects the reaction [Doxorubicin results in increased apoptotic process], in Heart (PMID 31570982)
- Phenylephrine inhibits the reaction [Doxorubicin results in increased apoptotic process], in Myocytes, Cardiac (PMID 35979984)
- Phosphocreatine inhibits the reaction [Doxorubicin results in increased apoptotic process], in Myocardium (PMID 34358621)
- Phosphocreatine inhibits the reaction [Doxorubicin results in increased apoptotic process], in Embryo, Mammalian, Heart Ventricles, Cell Line (PMID 34358621)
- PINK1 protein affects the reaction [3,8-dihydroxy-6H-dibenzo(b,d)pyran-6-one inhibits the reaction [Doxorubicin results in increased apoptotic process]], in Myoblasts, Cardiac, Cell Line, Transformed (PMID 39725191)
- Poly(ADP-ribose) Polymerase Inhibitors promotes the reaction [Doxorubicin results in increased apoptotic process], in Heart, Myoblasts, Cell Line (PMID 29913208)
- PRKN protein inhibits the reaction [Doxorubicin results in increased apoptotic process], in Myoblasts, Cardiac, Cell Line (PMID 32434049)
- qiangxin inhibits the reaction [Doxorubicin results in increased apoptotic process], in Myocytes, Cardiac, Cell Line, Transformed (PMID 36805482)
- Quercetin inhibits the reaction [Doxorubicin results in increased apoptotic process], in Myocytes, Cardiac (PMID 30636491)
- Razoxane inhibits the reaction [Doxorubicin results in increased apoptotic process], in Myocytes, Cardiac (PMID 12920203)
- sacubitril and valsartan sodium hydrate drug combination inhibits the reaction [Doxorubicin results in increased apoptotic process], in Heart (PMID 35152301)
- sacubitril and valsartan sodium hydrate drug combination inhibits the reaction [Doxorubicin results in increased apoptotic process], in Myocytes, Cardiac, Cell Line (PMID 35152301)
- salvianolic acid B inhibits the reaction [Doxorubicin results in increased apoptotic process], in Myocytes, Cardiac (PMID 28495616)
- [SB 216763 results in decreased activity of GSK3B protein] inhibits the reaction [Doxorubicin results in increased apoptotic process], in Heart Ventricles, Muscle Cells (PMID 17250809)
- S-ethyl glutathione inhibits the reaction [[Doxorubicin co-treated with RTKI cpd] results in increased apoptotic process], in Cell Line, Tumor, Liver (PMID 18371937)
- SFRP1 protein affects the reaction [Doxorubicin results in increased apoptotic process], in Myocytes, Cardiac, Cells, Cultured (PMID 30377735)
